2-deoxy-D-glucono-1,5-lactone (cpd34124) in ModelSEED biochemistry

formula C6H10O5, charge 0, mass 162.142; SMILES O=C1C[C@@H](O)[C@H](O)[C@@H](CO)O1; InChIKey DBXNZGWNBVNDSO-KODRXGBYSA-N

MetaCyc CPD-19841

Formed in:
- O2 + 2-Deoxy-D-glucose => H2O2 + 2-deoxy-D-glucono-1,5-lactone (rxn41535, EC 1.1.3.-)
Consumed in:
- H2O + 2-deoxy-D-glucono-1,5-lactone => H+ + 2-Deoxy-D-gluconate (rxn42785)